Organisms with evidence: Aeropyrum pernix, Aquifex aeolicus, Archaeoglobus fulgidus, Hyperthermus butylicus, Pyrococcus furiosus, Pyrococcus woesei, Rubrobacter xylanophilus, Thermococcus kodakarensis, Thermotoga maritima
Source: MetaCyc
The source copy stores no step order; order and directions below are inferred from shared metabolites.

Steps:
1. D-glucopyranose 6-phosphate => 1D-myo-inositol 3-monophosphate (EC 5.5.1.4)
   enzyme: inositol-1-phosphate synthase [Archaeoglobus fulgidus], encoded by AF1794 (O28480); activated by Zn2+ (allosteric), Mn2+ (allosteric)
   enzyme: inositol-1-phosphate synthase [Mycobacterium tuberculosis], encoded by ino1 (Rv0046c)
   enzyme: 1L-inositol 1-phosphate synthase, gene not recorded (protein MIPS subunit); inhibited by 2-deoxyglucose 6-phosphate (competitive), NADH (competitive)
   enzyme: myo-inositol-3-monophosphate synthase [Zea mays], encoded by MIPS (Q9FPK7)
   enzyme: inositol-3-phosphate synthase [Dictyostelium discoideum], encoded by ino1 (DDB_G0285505)
2. H+ + 1D-myo-inositol 3-monophosphate + CTP => CDP-1L-myo-inositol + diphosphate (EC 2.7.7.74)
   enzyme: L-myo-inositol-1-phosphate cytidylyltransferase [Archaeoglobus fulgidus], encoded by ipct/dipps (AF_0263)
3. CDP-1L-myo-inositol + 1D-myo-inositol 3-monophosphate => H+ + CMP + bis(1L-myo-inositol) 3,1'-phosphate 1-phosphate (EC 2.7.8.34)
   enzyme: CDP-L-myo-inositol myo-inositolphosphotransferase [Archaeoglobus fulgidus], encoded by ipct/dipps (AF_0263)
   follows step 1
4. bis(1L-myo-inositol) 3,1'-phosphate 1-phosphate + H2O => bis(myo-inositol)-1,3'-phosphate + phosphate (EC 3.1.3)
   enzyme: bis(1L-myo-inositol) 3,1'-phosphate 1-phosphate phosphatase, gene not recorded

Genes (4): AF1794, ino1, MIPS, ipct/dipps

The pathway described above is: di-myo-inositol phosphate biosynthesis

Identifier: PWY-6664
Synonyms: DIP biosynthesis
Pathway class: Organic Solute Biosynthesis
Expected taxonomic range: Bacteria; Archaea
Key reactions: L-myo-inositol-1-phosphate cytidylyltransferase; CDP-L-myo-inositol myo-inositolphosphotransferase
References: PMID 17028285, 16349412, 17510735, 12586398, 16957243, 9758772, 8824608, 16535556, 17526717, 1633880

Summary:
L,L-di-myo-inositol 1,3'-phosphate (also known as di-myo-inositol phosphate, or DIP) is the most widespread organic solute in microorganisms adapted to hot environments. It was first identified in Pyrococcus woesei, in which it is the dominant counterion of K+, which ranges from 500 to 600 mM [PMID 1633880]. Since then it has been detected in many archaebacteria [PMID 16349412, 12586398, 9758772, 16957243, 8824608, 16535556] and some thermophilic bacteria [PMID 17510735]. So far DIP has not been encountered in organisms with optimal growth temperatures below 60°C, and is thus believed to play a role in the thermoprotection of cellular components [PMID 17526717].

The pathway leading to the biosynthesis of L,L-di-myo-inositol 1,3'-phosphate has been described. The pathway consists of four steps - formation of 1D-myo-inositol 3-monophosphate, activation to CDP-1L-myo-inositol, combining the latter with 1D-myo-inositol 3-monophosphate to yield bis(1L-myo-inositol) 3,1'-phosphate 1-phosphate (DIPP), and the dephosphorylation to the final product [PMID 17028285].

In most organisms the enzymes that catalyze the two key steps, activation to CDP-1L-myo-inositol, and formation of bis(1L-myo-inositol) 3,1'-phosphate 1-phosphate, are fused into a single gene. The ipct/dipps gene, encoding the bifubnctional CTP:inositol-1-phosphate cytidylyltransferase/CDP-inositol:inositol-1-phosphate transferase, was identified in the Archaeoglobus fulgidus genome and characterized. The DIPPS domain of that enzyme showed some plasticity in regard to the alcohol-activated donor, and could also accept CDP-glycerol instead of CDP-inositol, leading to production of phosphorylated sn-glycero-3-phospho-1-inositol [PMID 17526717].

Some organisms, including Aeropyrum pernix, Thermotoga maritima, and Hyperthermus butylicus, are predicted to have individual genes and gene products [PMID 17526717].
